MNXR131389: reaction in the MetaNetX namespace

Reaction: Adenosine-5'-thiophosphate (MNXM164501) + L-tryptophanamide (MNXM4646) = [2-(3-Indolyl)-1(S)-carbamoylethyl]-(R)-thiophosphoramidic acid 5'-adenosyl ester (MNXM166727) + H2O (WATER)
Not balanced or not checked.
EC numbers: 3

The same reaction in each source database:
- SABIO-RK 12584: H2O + [2-(3-Indolyl)-1(S)-carbamoylethyl]-(R)-thiophosphoramidic acid 5'-adenosyl ester = L-Tryptophanamide + Adenosine-5'-thiophosphate
